Caption: The proposed metabolic pathway of CAP. The metabolites in red color were deduced according to multi-omics rather than directly detected by HPLC-QTOF-MS
Paper: Deciphering chloramphenicol biotransformation mechanisms and microbial interactions via integrated multi-omics and cultivation-dependent approaches. Jiayu Zhang, et al. Microbiome. 2022;10:180. PMC9590159, F4
Pathway figure: Deciphering chloramphenicol biotransformation mechanisms and microbial interactions via integrated multi-omics and cultivation-dependent approaches
